Variant: FAS mutation
KEGG variant 355v1, Homo sapiens
Type: Loss of function
Gene: FAS  Fas cell surface death receptor

Variations:
* mutations; OmimVar: 134637

Networks:
* Apoptosis (nt06524)
* Necroptosis (nt06527)

Diseases:
* Autoimmune lymphoproliferative syndromes (H00108)

References:
* Casamayor-Polo L et al. Immunologic evaluation and genetic defects of apoptosis in patients with autoimmune lymphoproliferative syndrome (ALPS). Crit Rev Clin Lab Sci 58:253-274 (2021) PMID:33356695
